Organism: Homo sapiens
Source: DisGeNet, disease

Members (8):
FIG4, HOXD10, LRSAM1, MORC2, MPZ, PMP22, SLC25A46, TRPV4

Category: Charcot-Marie-Tooth Disease, Type Ia (disorder)